A mathematical model

Component rate_constants
  values: k1 = 1 first order rate constant, kn1 = 10 first order rate constant, k2 = 0.1 first order rate constant, kn2 = 0.01 first order rate constant, k2_ = 0.1 first order rate constant, k3_ = 100 first order rate constant, kn3_ = 0 first order rate constant, k4 = 0 first order rate constant, k5 = 1 first order rate constant, k6 = 0.01 first order rate constant, k7 = 1 first order rate constant, kn7 = 0.01 first order rate constant, k8 = 0.1 first order rate constant, kn8 = 0.01 first order rate constant, k8_ = 0 first order rate constant, k9 = 1 first order rate constant, k91 = 1 first order rate constant, kn9 = 1 first order rate constant, k9_ = 0 first order rate constant, k10 = 0 first order rate constant, k11 = 1 first order rate constant, k12 = 0.1 first order rate constant, k13 = 1 first order rate constant, k14 = 0.0005 first order rate constant, k14_ = 1 first order rate constant, k15 = 0.01 first order rate constant, k16 = 0.0002 first order rate constant, k17 = 0.1 first order rate constant, k18 = 1 first order rate constant, kn18 = 0.01 first order rate constant, k20 = 0.1 first order rate constant, k21 = 0.01 first order rate constant, k22 = 0.1 first order rate constant, k23 = 0.1 first order rate constant, kn23 = 1 first order rate constant, kPlk1 = 0 first order rate constant, kPlk1_ = 0 first order rate constant, kctak1 = 0 first order rate constant, kctak1_ = 0 first order rate constant, kex = 1 first order rate constant
Component coefficients
  values: Rad3_4 = 1, Chk1P_1n1 = 1, Chk1P_21 = -1, Rad3_51 = -1, p53_101 = 1, p53_111 = -1, preMPF_92 = -1, preMPF_9r = 1, preMPF_14 = 1, MPF_91 = 1, MPF_23r = 1, MPF_9r1 = -1, MPF_231 = -1, MPF_151 = -1, p21_201 = 1, p21_211 = 1, p21_23r1 = 1, p21_221 = -1, p21_231 = -1, p21MPF_231 = 1, p21MPF_23r1 = -1, iCdc25_7r1 = 1, iCdc25_3pr1 = 1, iCdc25_7 = -1, iCdc25_2p1 = -1, iCdc25Ps216_2p = 1, iCdc25Ps216_18r = 1, iCdc25Ps216_18 = -1, iCdc25Ps216_3p = -1, iCdc25Ps216protein1433_3p1 = 1, iCdc25Ps216protein1433_3pr1 = -1, aCdc25_71 = 1, aCdc25_2r1 = 1, aCdc25_7r1 = -1, aCdc25_21 = -1, aCDC25Ps216_21 = 1, aCDC25Ps216_181 = 1, aCDC25Ps216_2r1 = -1, aCDC25Ps216_18r1 = -1, protein1433_61 = 1, protein1433_131 = 1, protein1433_3pr1 = 1, protein1433_3p1 = -1, protein1433_121 = -1, Wee1_161 = 1, Wee1_8r1 = 1, Wee1_81 = -1, Wee1P_81 = 1, Wee1P_8r1 = -1, Wee1P_171 = -1
Component Chk1P
  values: Chk1P = 1e-06
  d(Chk1P)/dtime = V_1 - V_n1
Component Rad3
  values: Rad3 = 0
  d(Rad3)/dtime = V_4 - V_5
Component p53
  values: p53 = 0
  d(p53)/dtime = V_10 - V_11
Component preMPF
  values: preMPF = 1e-06
  d(preMPF)/dtime = V_14 + V_n9 - V_9
Component MPF
  values: MPF = 1e-08
  d(MPF)/dtime = V_9 + V_n23 - (V_n9 + V_23 + V_15)
Component p21
  values: p21 = 0
  d(p21)/dtime = V_20 + V_21 + V_n23 - (V_22 + V_23)
Component p21_MPF
  values: p21_MPF = 0
  d(p21_MPF)/dtime = V_23 - V_n23
Component iCdc25
  values: iCdc25 = 1e-06
  d(iCdc25)/dtime = V_n7 + V_n3_ + V_in - (V_7 + V_2_)
Component iCdc25Ps216
  values: iCdc25Ps216 = 2e-05
  d(iCdc25Ps216)/dtime = V_2_ + V_n18 - (V_18 + V_3_)
Component iCdc25Ps216_protein1433
  values: iCdc25Ps216_protein1433 = 0.03
  d(iCdc25Ps216_protein1433)/dtime = V_3_ - (V_n3_ + V_ex)
Component aCdc25
  values: aCdc25 = 1e-06
  d(aCdc25)/dtime = V_7 + V_n2 - (V_n7 + V_2)
Component aCdc25Ps216
  values: aCdc25Ps216 = 0
  d(aCdc25Ps216)/dtime = V_2 + V_18 - (V_n2 + V_n18)
Component protein1433
  values: protein1433 = 2
  d(protein1433)/dtime = V_6 + V_13 + V_n3_ - (V_3_ + V_12)
Component Wee1
  values: Wee1 = 0.001
  d(Wee1)/dtime = V_16 + V_n8 - V_8
Component Wee1P
  values: Wee1P = 0
  d(Wee1P)/dtime = V_8 - (V_n8 + V_17)
Component aCdc25_T
  aCdc25_T = aCdc25 + aCdc25Ps216
Component V_1
  values: Chk1_T = 1
  Chk1 = Chk1_T - Chk1P
  V_1 = k1 * Chk1 * Rad3
Component V_n1
  V_n1 = kn1 * Chk1P
Component V_2
  V_2 = k2 * Chk1P * aCdc25 + kctak1 * aCdc25
Component V_n2
  V_n2 = kn2 * aCdc25Ps216
Component V_2_
  V_2_ = k2_ * Chk1P * iCdc25 + kctak1_ * iCdc25
Component V_3_
  V_3_ = k3_ * iCdc25Ps216 * protein1433
Component V_n3_
  V_n3_ = kn3_ * iCdc25Ps216_protein1433
Component V_4
  V_4 = k4
Component V_5
  V_5 = k5 * Rad3
Component V_6
  V_6 = k6 * p53
Component V_7
  V_7 = k7 * MPF * iCdc25 + kPlk1 * iCdc25
Component V_n7
  V_n7 = kn7 * aCdc25
Component V_8
  V_8 = k8 * MPF * Wee1 + k8_ * Wee1
Component V_n8
  V_n8 = kn8 * Wee1P
Component V_9
  V_9 = k9 * (aCdc25 + aCdc25Ps216) * preMPF + k9_ * preMPF
Component V_n9
  V_n9 = kn9 * MPF * Wee1
Component V_10
  V_10 = k10
Component V_11
  V_11 = k11 * p53
Component V_12
  V_12 = k12 * protein1433
Component V_13
  V_13 = k13
Component V_14
  V_14 = k14 / (1 + k14_ * p53) * 1
Component V_15
  V_15 = k15 * MPF^2
Component V_16
  V_16 = k16
Component V_17
  V_17 = k17 * Wee1P
Component V_18
  V_18 = k18 * MPF * iCdc25Ps216 + kPlk1_ * iCdc25Ps216
Component V_n18
  V_n18 = kn18 * aCdc25Ps216
Component V_20
  V_20 = k20 * p53
Component V_21
  V_21 = k21
Component V_22
  V_22 = k22 * p21
Component V_23
  V_23 = k23 * MPF * p21
Component V_n23
  V_n23 = kn23 * p21_MPF
Component V_ex
  V_ex = kex * iCdc25Ps216_protein1433
Component V_in
  values: V_in = 1e-05 first order rate constant

This is A quantitative analysis of the kinetics of the G2 DNA damage checkpoint system (CellML model, repository MehranAG77/CellML_Model_Verification).

Publication: PMID 10500180

This CellML version of the models runs in PCEnv to reproduce the results shown in figure 8 of the published paper. Units have been checked and are consistent.
ABSTRACT: A detailed model of the G2 DNA damage checkpoint (G2DDC) system is presented that includes complex regulatory networks of the mitotic kinase Cdc2, phosphatase Cdc25, Wee1 kinase, and damage signal transduction pathways involving Chk1 and p53. Assumptions on the kinetic equations of the G2DDC are made, and computer simulations are carried out to demonstrate how the various subsystems operate to delay or arrest cell cycle progression. The detailed model could be used to explain various experiments relevant to G2DDC reported recently, including the nuclear export of 1433 bound Cdc25, the down-regulation of cyclin B1 expression by p53, the effect of Chk1 and p53 on Cdc25 levels, and Wee1 degradation. It also is shown that, under certain conditions, p53 is necessary to sustain a G2 arrest.
The complete original paper reference is cited below:
A quantitative analysis of the kinetics of the G2 DNA damage checkpoint system, Baltazar D. Aguda, 1999 Proceedings of the National Academy of Sciences, 96, 11352-11357 PubMed ID: 10500180